3,4-Dihydroxybenzoyl-[aryl-carrier protein]
KEGG compound C20883
Also called: 3,4-Dihydroxybenzoyl-[acp]

[Properties]
Formula: C7H5O3SR

[Reactions]
ATP + 3,4-Dihydroxybenzoate + Aryl-carrier protein <=> AMP + Diphosphate + 3,4-Dihydroxybenzoyl-[aryl-carrier protein] (R12575, EC 6.2.1.62)
(3,4-Dihydroxybenzoyl)adenylate + Aryl-carrier protein <=> AMP + 3,4-Dihydroxybenzoyl-[aryl-carrier protein] (R12577, EC 6.2.1.62)
N-Citryl-spermidine + 3,4-Dihydroxybenzoyl-[aryl-carrier protein] <=> N1-(3,4-Dihydroxybenzoyl)-N8-citryl spermidine + Aryl-carrier protein (R12597)
N8,N'8-Citryl-bis(spermidine) + 3,4-Dihydroxybenzoyl-[aryl-carrier protein] <=> N1-(3,4-Dihydroxybenzoyl)-N8,N'8-citryl-bis(spermidine) + Aryl-carrier protein (R12600)
N1-(3,4-Dihydroxybenzoyl)-N8,N'8-citryl-bis(spermidine) + 3,4-Dihydroxybenzoyl-[aryl-carrier protein] <=> Petrobactin + Aryl-carrier protein (R12601)

[Pathways]
Biosynthesis of various siderophores (map00975)
Metabolic pathways (map01100)
Biosynthesis of secondary metabolites (map01110)

[Modules]
Petrobactin biosynthesis, spermidine => petrobactin (M01060)

[Comment]
Generic compound in reaction hierarchy

[Cross-references]
PubChem: 405226291
